illustrates the contractive and proliferative role of increased [Ca2+]i in PAH PASMC
The potential role of TRPV1 in pulmonary hypertension: Angel or demon?. Xin Zhang, et al. Channels (Austin). 2019;13(1):235-246. PMC6602577, F1

illustrates the contractive and proliferative role of increased [Ca2+]i in PAH PASMC. The increased [Ca2+]i coming from both Ca2+ influx and Ca2+ release can make PASMC contraction through the CaM/MLCK/RLC/actin pathway and aggravate PASMC proliferation by activating Ca2+ -dependent transcription factors, NFAT, CREB and c-fos/c-jun, which can translocate into nucleus to regulate the expression of target genes. ER: endoplasmic reticulum. TRPV1: transient receptor potential vanilloid subfamily member 1. VDC: Voltage-independent calcium channel. ROC: receptor-operated calcuim channel. RyR: ryanodine receptor channel. IP3R: inositol triphosphate receptor channel. CaM: calmodulin. CaN: calcineurin. MLCK: myosin light chain kinase. RLC: regulatory light chain. NFAT: nuclear factor of activated T cells. CREB: cAMP response element-binding protein. CaMKII/IV: CaM-dependent protein kinase II/IV.
